Enzyme: all-trans-8'-apo-beta-carotenal 15,15'-oxygenase
EC 1.13.11.75
Class: Oxidoreductases > Acting on single donors with incorporation of molecular oxygen (oxygenases) > With incorporation of two atoms of oxygen
Systematic name: all-trans-8'-apo-beta-carotenal:oxygen 15,15'-oxidoreductase (bond-cleaving)
Also called: Diox1; ACO; 8'-apo-beta-carotenal 15,15'-oxygenase

Reaction:
- all-trans-8'-apo-beta-carotenal + O2 = all-trans-retinal + (2E,4E,6E)-2,6-dimethylocta-2,4,6-trienedial

Reactions in KEGG:
- all-trans-8'-Apo-beta-carotenal + Oxygen <=> Retinal + (2E,4E,6E)-2,6-Dimethylocta-2,4,6-trienedial (R09601)

Substrates:
- all-trans-8'-apo-beta-carotenal; O2

Products:
- all-trans-retinal; (2E,4E,6E)-2,6-dimethylocta-2,4,6-trienedial

Comment:
- Contains an Fe2+-4His arrangement. The enzyme is involved in retinal biosynthesis in bacteria [2].

Orthologs:
- all-trans-8'-apo-beta-carotenal 15,15'-oxygenase (diox1, K00464)

History:
- EC 1.13.11.75 created 2010 as EC 1.14.99.41, transferred 2013 to EC 1.13.11.75

References:
- Ruch S et al. Retinal biosynthesis in Eubacteria: in vitro characterization of a novel carotenoid oxygenase from Synechocystis sp. PCC 6803. Mol Microbiol 55:1015-24 (2005) PMID:15686550
- Kloer DP et al. The structure of a retinal-forming carotenoid oxygenase. Science 308:267-9 (2005) PMID:15821095
